L-methionine biosynthesis via salvage pathway in Pelotomaculum thermopropionicum (strain DSM 13744 / JCM 10971 / SI)

Class: Amino-acid biosynthesis

Sub-pathway: L-methionine from S-methyl-5-thio-alpha-D-ribose 1-phosphate
Step 1 of 6: Methylthioribose-1-phosphate isomerase, gene mtnA (PTH_1730), UniProt A5D1G8, EC 5.3.1.23
  5-(methylsulfanyl)-alpha-D-ribose 1-phosphate = 5-(methylsulfanyl)-D-ribulose 1-phosphate [RHEA:19989]
  Evidence for the pathway: by sequence model
